Acetaminophen (part 1 of 20)
Mus musculus, Comparative Toxicogenomics Database, MeSH D000082

Acetaminophen affects the expression of mRNA:
- Aacs, Aadac, Aadat, Aak1, Aard, Aars1, Aarsd1, Aasdhppt, Aatk, Abat, Abca14, Abca3, Abca6, Abca7, Abca8a, Abca8b, Abcb10, Abcb11, Abcb1b, Abcb6, Abcb9, Abcc1, Abcc2, Abcc5, Abcc6, Abcc9, Abcd3, Abce1, Abcf1, Abcf2, Abcf3, Abcg1, Abcg2, Abcg8, Abhd11, Abhd14a, Abhd14b, Abhd17c, Abhd2, Abhd3, Abhd4, Abhd5, Abhd6, Abi1, Abi2, Abl1, Abt1, Abtb2, Acaa2, Acaca, Acad10, Acad8, Acad9, Acadsb, Acap1, Acap2, Acap3, Acat1, Acat2, Soat2, Acbd3, Acbd4, Acbd5, Acbd7, Acer1, Acer2, Ackr1, Acly, Acnat2, Aco1, Acod1, Acot11, Acot12, Acot13, Acot3, Acot4, Acot5, Acot7, Acot9, Acox1, Acp2, Acp5, Acp6, Acrbp, Acsl1, Acsl4, Acsm1, Acsm2, Acsm3, Acsm5, Acss2, Acta1, Acta2, Actb, Actc1, Actg1, Actg2, Actl6a, Actn1, Actn4, Actr10, Actr1b, Actr3, Actr6, Actr8, Acy1, Acy3, Acyp1, Ada, Mapda, Adam10, Adam11, Adam15, Adam2, Adam21, Adam23, Adam4, Adam8, Adamts1, Adamts15, Adamts2, Adamts4, Adamts7, Adamts9, Adat1, Adat2, Adck1, Adck5, Adcy4, Adcy9, Adcyap1, Adgra2, Adgra3, Adgre5, Adgrf5, Adgrg1, Adgrl2, Adgrv1, Adh1, Adh4, Adh5, Adh7, Adi1, Adk, Adm, Adora2a, Adpgk, Adprhl1, Adprs, Adra2a, Adrb3 (PMID 17562736)
- Adsl, Adss1, Adss2, Afap1l1, Afap1l2, Afdn, Aff4, Afp, Aga, Agap3, Ager, Agfg1, Agl, Agmat, Agmo, Ago2, Agpat1, Agpat2, Agpat4, Agps, Agxt, Ahctf1, Ahcyl1, Ahnak, Ahr, Ahsa2, Aida, Aig1, Aimp2, Ajuba, Ak2, Ak3, Ak4, Akap12, Akap13, Akap8, Akap8l, Akap9, Akirin1, Akr1b8, Akr1c12, Akr1c14, Akr1c18, Akr1c20, Akr1c6, Akr1d1, Akr1e1, Akt1, Akt1s1, Aktip, Alad, Alcam, Aldh1a1, Aldh1a7, Aldh1b1, Aldh1l1, Aldh3a1, Aldh3a2, Aldh3b1, Aldh4a1, Aldh5a1, Aldh6a1, Aldh7a1, Aldh8a1, Aldoa, Aldoc, Alg12, Alg3, Alg9, Alkbh2, Alkbh5, Alkbh6, Alkbh7, Alox12b, Alox5, Alox5ap, Aloxe3, Alpl, Alx4, Amacr, Ambp, Amd1, Amdhd1, Amdhd2, Amigo2, Amotl2, Ampd2, Amph, Amy1, Amy2a5, Amz2, Anapc1, Anapc10, Anapc11, Anapc13, Anapc16, Anapc4, Anapc7, Ang, Ang2, Angel2, Angpt2, Angptl3, Angptl4, Angptl6, Ank, Ank3, Ankef1, Ankmy2, Ankrd1, Ankrd11, Ankrd13b, Ankrd24, Ankrd26, Ankrd27, Ankrd29, Ankrd33, Ankrd40, Ankrd46, Ankrd50, Ankrd60, Anks1, Anks4b, Ankzf1, Anp32a, Anp32b, Anp32e, Anpep, Antxr2, Antxrl, Anxa1, Anxa3, Anxa4, Anxa5, Aox1, Aox3, Ap1g1, Ap1m1, Ap1s1, Ap2b1, Ap3b1, Ap3b2, Ap3m1, Apaf1, Apba3, Apbb1ip, Apbb3, Apc, Apc2, Apcdd1 (PMID 17562736)
- Apcs, Apex2, Aph1a, Apip, Apln, Aplp2, Apoa1, Apoa4, Apoa5, Apobec1, Apobr, Apoc2, Apoc4, Apof, Apol7a, Apol7c, Apol9b, Apon, Apoo, Appbp2, Appl1, Appl2, Aptx, Aqp1, Aqp11, Aqp2, Aqp4, Aqp8, Araf, Arap1, Arap2, Arc, Nol3, Arcn1, Areg, Arf2, Arf4, Arf6, Arfgap1, Arfip1, Arfip2, Por, Arg2, Arhgap1, Arhgap12, Arhgap21, Arhgap22, Arhgap25, Arhgap35, Arhgap45, Arhgdia, Arhgdib, Arhgef1, Arhgef10l, Arhgef16, Arhgef18, Arhgef19, Arhgef25, Arhgef5, Arhgef7, Arid3a, Arid3b, Arid4a, Arid5a, Arih1, Arih2, Arl10, Arl15, Arl2bp, Arl4a, Arl4c, Arl4d, Arl5a, Arl6ip1, Arl6ip5, Arl8a, Arl8b, Armc1, Armc10, Armc5, Armcx2, Armcx3, Armcx4, Arpc1b, Arpc2, Arpc5, Arrb1, Arrb2, Arrdc2, Arrdc3, Arrdc4, Arsa, Arsb, Arsk, Art4, Dok1, Art5, Arv1, Arvcf, Arx, As3mt, Asah2, Asap1, Asb1, Asb13, Asb6, Asb8, Ascc2, Ascc3, Ascl2, Asgr1, Asgr2, Ash1l, Ash2l, Asic3, Asic5, Asns, Asnsd1, Aspa, Ass1, Asxl1, Asxl2, Asxl3, Atad5, Atf6, Atf7, Atf7ip, Atg12, Atg14, Atg16l1, Atg3, Atg4a, Atg4b, Atg4d, Atg5, Atl1, Atl2, Atn1, Atoh8, Atp10d, Atp11c, Atp13a1, Atp1a1, Atp1b1, Atp1b3, Atp2a1, Atp2a2, Atp2a3, Atp2b1, Atp5f1a, Atp5f1c, Atp5pb, Atp5pd (PMID 17562736)
- Atp5pf, Atp5po, Atp6v0c, Atp6v0e, Atp6v1b2, Atp6v1e1, Atp6v1f, Atp6v1g2, Atp6v1h, Atp7a, Atp7b, Atpsckmt, Atr, Mmab, Atrn, Atxn10, Atxn2, Atxn7l3, Auh, Aurka, Aurkaip1, Avpi1, Avpr1a, Axin1, Axl, Azgp1, Azin1, B3galnt2, B3gat1, B3gnt8, B4galnt1, B4galt1, B4galt3, B4galt6, B4gat1, B9d1, B9d2, Baat, Bach1, Bag2, Bag3, Bag4, Bag5, Baiap2l1, Bak1, Bambi, Bap1, Magi1, Barhl1, Basp1, Batf2, Batf3, Bax, Baz1a, Baz2b, Bbc3, Bbox1, Bbs5, Bcap29, Bcar1, Bcar3, Bcdin3d, Bckdha, Bckdk, Bcl10, Bcl11a, Bcl2a1b, Bcl2l1, Bcl2l11, Bcl2l12, Bcl2l13, Bcl2l14, Bcl3, Bcl6b, Bcl7a, Bcl7c, Bcl9l, Bco1, Bco2, Bcor, Bcs1l, Bdh1, Bdh2, Bdkrb1, Bdnf, Best1, Bet1l, Bex2, Bgn, Bhlha15, Bhlhe41, Bhmt2, Bicc1, Bin1, Bin3, Birc2, Birc3, Blcap, Blmh, Blnk, Bloc1s4, Bloc1s5, Bltp3b, Blzf1, Bmal1, Bmp2k, Bmp4, Bmp6, Bmp7, Bmp8b, Bmper, Bnip1, Bnip2, Bok, Bola1, Bop1, Bphl, Bpi, Bpifa1, Bpifa2, Bpnt1, Bpnt2, Bptf, Braf, Brca1, Brcc3, Brd2, Brd3, Brdt, Brf1, Brf2, Bri3bp, Brms1, Brpf1, Brwd1, Brwd3, Bscl2, Bsdc1, Bst1, Btaf1, Btbd10, Btbd16, Btf3, Btg2, Btg3, Btnl9, Bub3, Bud13, Bysl, Bzw1, C1d, C1galt1c1 (PMID 17562736)
- C1qa, C1qb, C1qbp, C1qc, C1qtnf12, C1qtnf2, C1qtnf5, C1qtnf7, C1rl, C1s1, C2, C2cd4b, C5ar2, C6, C8b, C8g, Cab39, Cab39l, Cabin1, Cables1, Cabp2, Cabp7, Cacna2d2, Cacnb1, Cacng7, Cad, Cadm1, Calca, Cald1, Calm1, Calr, Calu, Camk2a, Camk2b, Camk2d, Camk2n1, Camk2n2, Camkk1, Camkk2, Caml, Camsap1, Cand2, Cant1, Cap1, Capg, Capn10, Capn9, Capns1, Caprin1, Caprin2, Capsl, Capzb, Ca1, Ca11, Ca13, Ca14, Ca2, Ca3, Ca5a, Ca7, Ca8, Card10, Card14, Carhsp1, Cars1, Cars2, Casd1, Caskin2, Casp14, Casp4, Casp7, Casp8, Casp8ap2, Casp9, Cast, Casz1, Cat, Catsperd, Cav2, Cavin2, Cavin3, Cbarp, Cbfa2t3, Cbfb, Cbll1, Cbln1, Cbr3, Cbr4, Cbs, Cbx5, Cbx6, Cbx8, Cc2d1a, Cc2d1b, Ccar1, Ccdc106, Ccdc107, Vma22, Ccdc117, Ccdc120, Ccdc124, Ccdc126, Ccdc127, Ccdc134, Ccdc137, Ccdc138, Ccdc17, Ccdc22, Ccdc25, Ccdc33, Ccdc34, Ccdc43, Ccdc50, Ccdc51, Ccdc59, Ccdc6, Ccdc71, Ccdc80, Ccdc85b, Ccdc86, Ccdc88a, Ccdc88c, Ccdc9, Ccdc90b, Ccdc97, Cchcr1, Ccin, Ccl19, Ccl2, Ccl27a, Ccl3, Ccl4, Ccl5, Ccl6, Ccl7, Ccl9, Ccm2, Ccn1, Ccnb1, Ccnb2, Ccnb3, Ccnc, Ccnd1, Ccnd2, Ccndbp1, Ccnf, Ccng1, Ccnl1, Ccnl2, Ccno (PMID 17562736)
- Ccny, Ccpg1, Ccr1, Ccr2, Ccs, Cct2, Cct3, Cct6a, Cct7, Cd14, Cd151, Cd163, Scart1, Cd164, Cd180, Cd1d1, Cd24a, Cd274, Cd28, Cd2ap, Cd2bp2, Cd300c2, Cd300lg, Cd34, Cd36, Cd46, Cd47, Cd48, Cd52, Cd53, Cd55, Cd59a, Cd5l, Cd6, Cd63, Cd68, Cd83, Cd84, Cd9, Cd93, Cd99, Cda, Cdadc1, Cdc123, Cdc14b, Cdc23, Cdc25a, Cdc37l1, Cdc42, Cdc42ep1, Cdc42ep3, Cdc42se1, Cdc42se2, Cdc45, Cdca3, Cdca4, Cdca7, Cdh1, Cdh13, Cdh17, Cdh2, Cdhr5, Cdipt, Cdk10, Cdk11b, Cdk12, Cdk17, Cdk2ap1, Cdk2ap2, Cdk4, Cdk5rap1, Cdk6, Cdk9, Cdkl5, Xtbd1, Cdkn2c, Cdo1, Cdr2, Cds2, Cdt1, Cdv3, Cebpb, Cebpd, Celsr1, Cemip2, Cenpl, Cenpm, Cenps, Cenpv, Cenpx, Cep131, Cep164, Cep170, Cep192, Cep350, Cep41, Cep63, Cep83, Cep89, Cerk, Cers2, Cers4, Cers5, Cers6, Cert1, Ces1c, Ces1d, Ces1e, Ces1g, Ces2a, Ces2c, Ces3a, Cetn3, Cfap20, Cfap251, Cfc1, Cfd, Cfhr1, Cfl1, Cfl2, Cflar, Cfp, Cgnl1, Cgref1, Cgrrf1, Ch25h, Chac1, Chac2, Chad, Chadl, Chaf1b, Chchd3, Chchd4, Chchd6, Chchd7, Chd1, Chd1l, Chd2, Chd9, Chdh, Cherp, Chga, Chic2, Chid1, Chil3, Chit1, Chl1, Chmp1a, Chmp2b, Chmp4b (PMID 17562736)
- Chpf, Chrd, Chrna4, Chrne, Chst1, Chst12, Chst13, Chst14, Chst2, Chst5, Chst7, Chsy3, Chtf18, Chuk, Ciao3, Cib2, Cic, Cideb, Cidec, Cilk1, Cirbp, Cisd1, Cited2, Ckb, Cklf, Cks1b, Clasrp, Clca2, Clcn2, Clcn5, Clcn7, Cldn1, Cldn12, Cldn15, Cldn17, Cldn3, Cldn5, Cldnd2, Clec11a, Clec12b, Clec1b, Clec2d, Clec2g, Clec2h, Clec2i, Clec4d, Clec4f, Clec4g, Clec4n, Clec7a, Clic1, Clic4, Clip1, Clk3, Clk4, Cln5, Cln8, Clptm1l, Clpx, Clta, Cltb, Cltc, Clu, Ift38, Clybl, Cmah, Cmbl, Cmc1, Cmklr1, Cmtm3, Cmtm6, Cmtm7, Cmtm8, Cmtr1, Cndp2, Cnih1, Cnih4, Cnksr3, Cnn2, Cnnm4, Cnot1, Cnot10, Cnpy2, Cnpy4, Cntfr, Cntln, Cntrl, Cntrob, Coa3, Coasy, Cobl, Cobll1, Cog3, Cog4, Cog7, Coil, Col13a1, Col15a1, Col16a1, Col1a2, Col22a1, Col4a1, Col4a2, Col4a6, Col5a3, Col6a2, Col6a3, Col8a1, Colec10, Colec11, Colec12, Colgalt1, Commd1, Commd3, Commd5, Comt, Copa, Copb1, Copb2, Cope, Copg2, Cops4, Cops7b, Copz2, Coq2, Coq5, Coq6, Coq8a, Coq8b, Coq9, Coro1a, Coro1b, Cotl1, Cox10, Cox11, Cox15, Cox6b1, Cp, Cpa3, Cpa5, Cpap, Cpeb1, Cpeb2, Cphx1, Cplx3, Cpn1, Cpn2, Cpne5, Cpne7, Cpne8 (PMID 17562736)
- Cpox, Cpq, Cps1, Cpsf2, Cpsf4, Cpsf4l, Cpsf6, Cpt2, Cpxm1, Cradd, Crat, Crcp, Creb1, Creb3, Creb3l1, Creb3l2, Creb3l3, Crebbp, Creg1, Creld2, Crem, Crim1, Crip1, Crip2, Crip3, Crisp4, Crls1, Crmp1, Crot, Crtap, Crtc2, Crx, Crybg1, Crygn, Cryl1, Crym, Cryz, Csad, Csde1, Csf1, Csf2ra, Csf2rb2, Csgalnact2, Csl, Csn1s1, Csnk1d, Csnk1e, Csnk1g1, Csnk1g2, Csnk2a2, Csnk2b, Cspg5, Csrnp1, Csrp3, Cst12, Csta1, Cstb, Cstf2, Cstf2t, Cstf3, Ctbp1, Ctbp2, Ctcf, Ctdnep1, Ctdp1, Ctdsp1, Ctdsp2, Scp2, Ctf1, Cth, Ctla2a, Ctla2b, Ctnna1, Ctnnb1, Ctnnbip1, Ctps2, Ctsa, Ctsb, Ctsc, Ctsd, Ctsg, Ctsl, Ctss, Ctsz, Cttnbp2nl, Cuedc2, Cul1, Cul3, Cul4a, Cul4b, Cul7, Cutc, Cwc25, Cwc27, Cwf19l1, Cx3cl1, Cxadr, Cxcl10, Cxcl12, Cxcl14, Cxcl2, Cxcl5, Cxcl9, Cxcr2, Cxxc1, Cxxc5, Cyb561, Cyb5a, Cyb5b, Cyb5r1, Cyb5r2, Cyb5r4, Cyba, Cyfip1, Cygb, Cyld, Cyp17a1, Cyp1a2, Cyp26a1, Cyp26b1, Cyp27a1, Cyp27b1, Cyp2a12, Cyp2c23, Cyp2c29, Cyp2c37, Cyp2c39, Cyp2c40, Cyp2c55, Cyp2c70, Cyp2d13, Cyp2d34, Cyp2d9, Cyp2e1, Cyp2f2, Cyp2j5, Cyp2j6, Cyp2j9, Cyp2r1, Cyp3a13, Cyp3a25, Cyp3a41a, Cyp4b1, Cyp4f13, Cyp4f14, Cyp4f15, Cyp4f18, Cyp4f39, Cyp51, Cyp7b1, Cyp8b1 (PMID 17562736)
- Cys1, Cyth2, Cyth3, D15Ertd509e, D16Ertd472e, D17H6S56E-5, D1Pas1, D2hgdh, Ferry3, Dact2, Daglb, Dao, Dapk1, Dapk2, Dapk3, Daxx, Dazap1, Dbf4, Dbn1, Dbndd2, Dbnl, Dbp, Dbt, Dcaf11, Dcaf12l2, Dcaf5, Dcaf7, Dcaf8, Dcbld1, Dchs1, Dclk2, Dclk3, Dclre1a, Dcn, Dcp2, Dcps, Dct, Dctn1, Dctn2, Dcun1d2, Dcun1d5, Dcxr, Dda1, Slc19a2, Ddah1, Ddah2, Ddb1, Ddc, Ddi2, Ddit4, Ddit4l, Ddo, Ddr1, Ddx1, Ddx10, Ddx11, Ddx17, Ddx18, Ddx19b, Ddx20, Ddx24, Ddx25, Ddx27, Ddx28, Ddx31, Ddx39a, Ddx39b, Ddx3x, Ddx3y, Ddx41, Ddx5, Ddx51, Ddx54, Ddx56, Ddx59, Deaf1, Decr1, Decr2, Def6, Defa29, Defa-rs10, Defb29, Degs1, Dennd2b, Dennd2d, Dennd3, Dennd4a, Dennd5a, Dennd6b, Denr, Depdc1b, Depdc7, Deptor, Dera, Derl1, Derl2, Derl3, Des, Desi2, Det1, Dexi, Dgat2, Dgcr6, Dgkz, Dguok, Dhcr7, Dhdds, Dhfr, Dhodh, Dhrs1, Dhrs13, Dhrs3, Dhrs7, Dhrs7b, Dhtkd1, Dhx30, Dhx33, Dhx38, Dhx40, Dhx57, Dhx8, Dhx9, Diablo, Diaph2, Dio1, Dip2c, Dis3, Dis3l, Disp2, Dixdc1, Dlat, Dlc1, Dleu2, Dlg3, Dlg5, Dlgap4, Dll4, Dlx6os2, Dmac2, Dmac2l, Dmd, Dmgdh, Dmrt1, Dmtn, Dmwd, Dmxl1, Dmxl2, Dna2, Dnaaf1, Dnah2, Dnai4 (PMID 17562736)
- Dnaja1, Dnaja4, Dnajb11, Dnajb12, Dnajb13, Dnajb4, Dnajb7, Dnajc11, Dnajc12, Dnajc15, Dnajc19, Dnajc2, Dnajc22, Dnajc24, Dnajc3, Dnajc4, Dnajc5, Dnajc8, Dnajc9, Dnase1l2, Dnase2a, Dnase2b, Dnm1, Dnmbp, Dnmt1, Dnmt3a, Dnttip1, Dnttip2, Dock1, Dock10, Dock11, Dock5, Dock6, Dock8, Dohh, Dok2, Dok3, Dolk, Dolpp1, Dot1l, Dph2, Dph3, Dpm1, Dpm2, Dpm3, Dpp3, Dpp4, Dpp8, Dppa3, Dppa5a, Dpy30, Dpyd, Dpys, Dpysl3, Dqx1, Dr1, Dram2, Drap1, Drd1, Drosha, Fam107a, Dsc2, Dscaml1, Dsp, Dst, Dtd1, Dtnb, Dtnbp1, Dtwd1, Dtx2, Dtymk, Duox1, Dus3l, Dusp10, Dusp12, Dusp16, Dusp19, Dusp26, Dusp4, Dusp6, Dusp7, Dusp8, Dut, Dvl3, Dxo, Dym, Dync1h1, Dync1li1, Dync2i1, Dynll1, Dynll2, DYNLT1, Dynlt2a1, Dyrk1a, Dyrk1b, Dysf, E2f2, E2f4, E2f5, E4f1, Eaf1, Ear2, Ears2, Ebi3, Ebna1bp2, Ebp, Ebpl, Ece2, Ecel1, Echdc1, Echdc2, Echdc3, Echs1, Eci1, Eci2, Ecm1, Ecsit, Ect2, Edc4, Edem1, Edn1, Edn2, Edn3, Ednrb, Eea1, Eef1a1, Eef1akmt1, Eef1akmt2, Eef1b2, Eef1d, Eef2, Eef2k, Eefsec, Eeig2, Eepd1, Drc8, Efcc1, Efemp1, Efemp2, Efhd2, Efl1, Efna1, Efna5, Eftud2, Egfbp2, Egln3, Egr2, Ehbp1l1, Ehd1, Ehd2 (PMID 17562736)
- Ehd3, Ehd4, Ehmt2, Eid1, Eid3, Eif1a, Eif1ad, Eif1ax, Eif2ak3, Eif2ak4, Eif2b2, Eif2b4, Eif2s3x, Eif2s3y, Eif3a, Eif3b, Eif3c, Eif3d, Eif3g, Eif3j1, Eif3m, Eif4a1, Eif4a3, Eif4e2, Eif4ebp1, Eif4enif1, Eif4g1, Eif4g3, Eif4h, Eif5, Eif5a, Eif5b, Eif6, Elavl1, Elf1, Elk3, Ell, Elmod2, Elof1, Elovl2, Elovl3, Elovl6, Elp1, Elp3, Elp5, Emb, Emc2, Emc6, Emc8, Emc9, Emcn, Eme1, Emg1, Eml1, Eml3, Eml4, Emp3, Enc1, Endod1, Eng, Enox2, Enpep, Enpp3, Enpp4, Enpp5, Entpd1, Entpd3, Entpd5, Entpd8, Ep400, Epc1, Epc2, Epcam, Epha1, Epha2, Ephb3, Epm2aip1, Epn1, Epn2, Epn3, Epor, Eppk1, Eps15, Eps15l1, Eps8, Erbb4, Ercc1, Ercc4, Ercc8, Erdr1x, Ereg, Erf, Etf1, Ergic2, Erh, Erlin1, Ern1, Ero1a, Erp29, Esam, Esd, Esf1, Esm1, Esr1, Esrp2, Esrra, Esrrg, Esyt1, Esyt3, Etfa, Etfb, Etfdh, Etfrf1, Ethe1, Etnk2, Etnppl, Ets1, Ets2, Etv4, Eva1a, Evc2, Evi2a, Evi5, Evi5l, Evl, Ewsr1, Exd1, Exo5, Exoc1, Exoc6, Exoc8, Exosc10, Exosc2, Exosc5, Exosc8, Exosc9, Ext1, Extl1, Ezr, F10, F11r, F13a1, F13b, F2rl2, F3, F5, F7, F8a, F9, Faah, Fabp1 (PMID 17562736)
- Fabp2, Fabp4, Fabp7, Fadd, Fads1, Fads3, Fah, Fahd1, Fahd2a, Fam107b, Fam110a, Fam110d, Fam114a1, Siral2, Fam120b, Fam13a, Fam151b, Fam161a, Fam178b, Fam187b, Fam204a, Fam3c, Fam8a1, Fanca, Fancg, Fancl, Farp1, Farp2, Fars2, Fas, Fasn, Fastk, Fastkd3, Fastkd5, Fat1, Fate1, Fau, Fbf1, Fbh1, Fbl, Fbln1, Fbln5, Fbln7, Fbn1, Fbp1, Fbrs, Fbxl14, Fbxl20, Fbxl4, Fbxl5, Fbxo21, Fbxo3, Fbxo30, Fbxo31, Fbxo34, Fbxo36, Fbxo38, Fbxo39, Fbxo4, Fbxo42, Fbxo6, Fbxo7, Fbxo8, Fbxo9, Fbxw15, Fbxw2, Fbxw4, Fcer1g, Fcgr2b, Fcgr3, Fcgr4, Fcho2, Fcna, Fdft1, Fdps, Fdx1, Fdx2, Fdxr, Fem1a, Fem1b, Fem1c, Fer1l4, Fgb, Fgd6, Fgf1, Fgf21, Fgf23, Fgf6, Fgfr4, Fgg, Fgl1, Fgl2, Fhad1, Fhip1b, Fhip2b, Fhit, Fhl2, Fibp, Fig4, Fign, Filip1l, Fkbp10, Fkbp11, Fkbp1a, Fkbp1b, Fkbp4, Fkbp5, Fkbpl, Fkrp, Flcn, Fli1, Flii, Flna, Flnb, Flot1, Flot2, Flrt2, Flt1, Flt3, Flt3l, Flvcr1, Flywch1, Fmc1, Fmnl2, Fmo1, Fmo2, Fmo5, Fn1, Fn3k, Fndc3b, Fnip1, Fosb, Fosl1, Fosl2, Foxa3, Foxb1, Foxd1, Foxi2, Foxj1, Foxk2, Foxl2, Foxn1, Foxn3, Foxo3, Foxo4, Foxp1, Foxq1, Foxs1, Fpgs, Fpr1, Fpr2 (PMID 17562736)
- Fras1, Frmd4b, Frmd5, Frmd6, Frmd8, Frrs1, Frs3, Fry, Frzb, Fscn3, Fshr, Fst, Fstl1, Ftl1, Ftsj1, Ftsj3, Fubp1, Furin, Fus, Fut2, Fxr1, Fxyd1, Fxyd5, Fxyd6, Fyb1, Fyn, Fzr1, G0s2, G6pd2, G6pdx, Gaa, Gabarapl1, Gabpa, Gabpb1, Gabrr1, Gabrr2, Gad1, Gadd45b, Gak, Galm, Galnt10, Galnt15, Galnt2, Galnt5, Galnt6, Galr1, Galr3, Galt, Ggta1, Gamt, Gapvd1, Gar1, Gas1, Gas2, Gas2l1, Gas5, Gas6, Drc4, Gata2, Gata3, Gata4, Gata6, Gatad2a, Gatad2b, Gatb, Gatc, Gba1, Gc, Gba2, Gbe1, Gbp5, Gcat, Gcc2, Gcdh, Gcgr, Gch1, Gchfr, Gck, Gckr, Map4k5, Gclm, Gcsh, Gdap1l1, Gdap2, Gdf10, Gdf11, Gdf15, Gdf9, Gdpd1, Gemin6, Gemin7, Gfi1b, Gfm2, Gfod1, Gfpt1, Gfra1, Gfra3, Gfus, Gga2, Gga3, Ggcx, Ggps1, Ggt5, Ggt6, Ghr, Gigyf1, Gigyf2, Gimap5, Gimap6, Gins1, Gipc1, Gipc2, Gja4, Gjd2, Gjb1, Gjb2, Gjb5, Gjc1, Gje1, Glcci1, Gldc, Gle1, Glg1, Glipr1, Glipr2, Glo1, Glod4, Glra1, Glra4, Glrx3, Gls, Gls2, Glt1d1, Glt8d1, Gltpd2, Glul, Glyat, Glyctk, Gmcl1, Gmeb1, Gmfb, Gml, Gmnn, Gmppa, Gmppb, Gna13, Gna14, Gnai3, Gnat1, Gnb1, Gnb2, Gnb3, Gne, Gng11 (PMID 17562736)
- Gng12, Gng2, Gng4, Gng5, Gngt1, Gngt2, Gnl1, Gnl2, Gnl3, Gnmt, Gnpnat1, Golga1, Golga2, Golga4, Golga5, Golga7, Golim4, Golm1, Golph3, Golt1b, Gopc, Gorasp1, Gorasp2, Gosr1, Gosr2, Got1, Gp1bb, Gp9, Gpam, Gpank1, Gpat3, Gpatch11, Gpatch3, Gpatch4, Gpc3, Gpcpd1, Gpd2, Gpha2, Gphn, Gpi1, Gpihbp1, Gpld1, Gpn1, Gpr137b, Gpr152, Gpr155, Gpr158, Gpr162, Gpr180, Gpr183, Gpr19, Gpr4, Gpr45, Gpr50, Gpr61, Gpr65, Gprc5b, Gprc5c, Gprc5d, Gpsm1, Gpsm2, Gpsm3, Gpt, Gpt2, Gpx3, Gpx8, Gramd1a, Gramd1b, Grap, Grb2, Grb7, Grem2, Grhl1, Grin2d, Grin3b, Grina, Grk2, Grk3, Grk6, Grn, Grtp1, Grwd1, Gsc, Gsc2, Gsdma, Gsdmc, Gsdme, Gsn, Gsr, Gss, Gsta1, Gsta3, Gstk1, Gstm2, Gstm4, Gstm5, Gstm6, Gstm7, Gsto2, Gstp1, Gstt1, Gstt3, Gstz1, Gsx1, Gtf2b, Gtf2e2, Gtf2f1, Gtf2i, Gtf2ird1, Gtf3a, Gtf3c4, Gtf3c5, Gtf3c6, Gtpbp2, Gtpbp4, Gtpbp6, Gtpbp8, Gtse1, Guca1a, Gucy2c, Guf1, Gulo, Gusb, Gypc, Gys2, Gzf1, Gzmk, Gzmm, H1f3, H2ax, H2az2, H2-T13, H2-K1, H2-M3, H2-Q1, H2-Q7, H2-T23, H3c1, H3c14, H3c7, H3f3b, H4c8, H4c9, H6pd, Haao, Habp4, Hacd1, Hacl1, Hadh, Hagh (PMID 17562736)
- Haghl, Hal, Hao1, Hap1, Hapln3, Hars1, Hat1, Haus7, Havcr1, Havcr2, Hbb-b1, Hbb-y, Hbegf, Hbp1, Hbq1a, Hbs1l, Hcar2, Hck, Hcls1, Hcn2, Hcn3, Hcst, Hdac10, Hdac11, Hdac4, Hdac5, Hdc, Hddc2, Hdgf, Hdhd2, Hdhd3, Heatr1, Hebp1, Hebp2, Hectd2, Hecw2, Heg1, Hemk1, Herc2, Herc4, Hes1, Hes2, Hes6, Hey1, Hfe, Hfm1, Hgd, Hgf, Met, Hgh1, Hgs, Hhex, Hibadh, Hibch, Hic1, Hif1a, Higd1a, Hikeshi, Hint1, Hint2, Hip1r, Hipk1, Hipk2, Hipk3, Hirip3, Hivep2, Hjurp, Hjv, Hk2, Hkdc1, Hlf, Hmbs, Hmcn2, Hmg20b, Hmgb2, Hmgcs1, Hmgcs2, Hmgn1, Hmgn2, Hmgxb4, Hmox2, Hnf4a, Hnf4g, Hnmt, Hnrnpa0, Hnrnpa1, Hnrnpa3, Hnrnpab, Hnrnpc, Hnrnpd, Hnrnpf, Hnrnph1, Hnrnpu, Homer2, Hook3, Hoxa4, Hoxa5, Hoxc5, Hoxd8, Hp, Hp1bp3, Hpcal1, Hpd, Hpdl, Hpgd, Hpn, Hps4, Hpx, Hras, Hrh3, Hsbp1, Hsd11b1, Hsd11b2, Hsd17b10, Hsd17b2, Hsd17b3, Hsd17b4, Hsd3b2, Hsd3b3, Hsd3b4, Hsd3b6, Hsd3b7, Hsdl1, Hsp90aa1, Hsp90ab1, Hsp90b1, Hspa1a, Hspa4, Hspa9, Hspb1, Hspb7, Hspb8, Hspb9, Hspd1, Hspe1, Htatip2, Htr1d, Htr6, Hunk, Hvcn1, Hydin, Hyi, Ica1, Ica1l, Icam1, Icam2, Icmt, Id1, Id2, Id3, Id4 (PMID 17562736)
- Idh1, Idh3a, Idh3b, Idh3g, Idi1, Ido1, Ido2, Ier3, Ier5, Ier5l, Iffo2, Ifi203, Ifi204, Ifi35, Ifi47, Ifih1, Ifit2, Ifitm1, Ifitm2, Ifitm6, Ifnar1, Ifngr1, Ifrd2, Ift20, Ift27, Ift52, Ift57, Ift70b, Ift80, Igf1r, Igf2bp2, Igf2r, Igfals, Igfbp3, Igfbp7, Igfbpl1, Igh-VJ558, Igsf1, Igsf10, Igsf11, Igsf3, Igsf5, Igsf6, Igsf8, Ihh, Ikbkg, Ikzf4, Il10, Il10ra, Il10rb, Il13ra1, Il15, Il16, Il17ra, Il17rd, Il18, Il1r1, Il1r2, Il1rl1, Il20ra, Il20rb, Il2ra, Il33, Il34, Il36b, Il3ra, Il6ra, Il6st, Ildr2, Ilf3, Ilrun, Hacl2, Immp2l, Immt, Imp4, Impa2, Impact, Impdh2, Incenp, Inf2, Ing1, Ing3, Ing4, Ing5, Inhba, Inhbb, Inhbe, Ino80, Inpp5a, Inpp5d, Inpp5e, Inpp5f, Insc, Insig2, Insl5, Insrr, Ints12, Ints2, Ints3, Ints5, Intu, Invs, Ip6k1, Ip6k2, Ipmk, Ipo11, Ipo4, Ipo5, Ipo8, Ipp, Iqcb1, Drc10, Iqgap1, Irag2, Irak1, Irak2, Ireb2, Irf2bp2, Irf3, Irf5, Irf7, Irf8, Irgm1, Irgm2, Irgq, Irs4, Isca1, Iscu, Isg20, Islr, Isoc2b, Isyna1, Itch, Itga2b, Itga6, Itga7, Itga8, Itga9, Itgam, Itgax, Itgb1, Itgb1bp1, Itgb2, Itgb3, Itgb7, Itih2, Itih3, Itk, Itm2b, Itm2c (PMID 17562736)
- Itpa, Itpka, Itpkb, Itpkc, Itpr1, Itpr2, Itpr3, Itpripl1, Ivd, Ivl, Ivns1abp, Iyd, Jade1, Jak1, Jak2, Jak3, Jam2, Jam3, Jmjd1c, Jmjd8, Jph3, Jph4, Jpt1, Jpt2, Jrk, Jtb, Kalrn, Kank1, Kank2, Kat14, Kat2b, Kat5, Kat8, Katnb1, Kbtbd2, Kbtbd4, Kcna7, Kcnb1, Kcnd2, Kcnd3, Kcne2, Kcne3, Kcne4, Kcnh5, Kcnj8, Kcnk5, Kcnn2, Kctd10, Kctd11, Kctd12, Kctd13, Kctd14, Kctd15, Kctd2, Kctd20, Kctd3, Kctd5, Kctd9, Kdelr2, Kdelr3, Kdm1a, Kdm1b, Kdm2b, Kdm3a, Kdm5a, Kdm6b, Kdsr, Keg1, Kel, Khdrbs1, Khdrbs3, Khk, Khsrp, Kif13b, Kif20a, Kif22, Kif26b, Kif2a, Kif3a, Kif5b, Kifap3, Kifc2, Kifc3, Kin, Kitl, Klb, Klc1, Klc2, Klc4, Klf1, Klf11, Klf16, Klf17, Klf2, Klf3, Klf4, Klf6, Klf7, Klf9, Klhdc2, Klhdc4, Klhdc7a, Klhdc8b, Klhl13, Klhl21, Klhl22, Klhl24, Klhl25, Klhl5, Klk11, Klk1b24, Klk1b4, Klk5, Klk9, Klkb1, Klra5, Klrb1c, Kmo, Kmt2c, Kmt5a, Kndc1, Kpna2, Kpna4, Kpnb1, Kptn, Kras, Krcc1, Krt10, Krt13, Krt17, Krt18, Krt23, Krt34, Krt71, Krt75, Krt8, Krtap4-7, Krtap6-1, Krtap7-1, Krtap8-1, Krtap9-1, Kti12, Ktn1, Kyat1, Kyat3, Kynu, L2hgdh, L3mbtl2, L3mbtl3, L3mbtl4 (PMID 17562736)
- Lactb, Lactb2, Lad1, Lage3, Lair1, Lama5, Lamb2, Lamc1, Lamc2, Lamtor3, Lap3, Laptm5, Large1, Larp7, Lars1, Lat2, Slc7a8, Lats2, Lbp, Lbr, Lce1a2, Lce1d, Lce1e, Lce1f, Lce1i, Lce1l, Lce1m, Lcmt1, Lcn12, Lcn2, Lcn8, Lcp2, Ldaf1, Ldha, Leap2, Lect2, Lefty1, Leng1, Leng9, Lep, Leprotl1, Letmd1, Lgals1, Lgals3, Lgals3bp, Lgals9, Lgmn, Lgr4, Lgr5, Lhb, Lhx1, Lhx2, Lhx6, Lias, Lif, Lig3, Pirb, Lilrb4a, Lima1, Limk1, Limk2, Lims1, Lin52, Lin54, Lin7c, Neurl3, Lipc, Lipf, Lipg, Litaf, Llgl1, Lman2, Lman2l, Lmbr1, Lmbr1l, Lmbrd1, Lmcd1, Lmf1, Lmf2, Lmna, Lmnb2, Lmo4, Lmod3, Lmx1b, Lnpep, Lonp1, Lonp2, Lonrf2, Lonrf3, Loricrin, Lox, Loxl2, Lpar6, Lpcat2, Lpcat2b, Lpcat3, Lpgat1, Lpin1, Lpin2, Lpin3, Lpo, Lpp, Lpxn, Lrat, Lratd1, Lrba, Lrg1, Lrig3, Lrit1, Lrit2, Lrp10, Lrpprc, Lrrc23, Lrrc25, Lrrc28, Lrrc3, Lrrc39, Lrrc3b, Lrrc41, Lrrc47, Lrrc51, Lrrc58, Lrrc59, Lrrc8b, Lrrc8d, Lrrfip1, Lrrfip2, Lrrk1, Lrtm1, Lrwd1, Lsg1, Lsm10, Lsm2, Lsm3, Lsm4, Lsm5, Lsm6, Lsm7, Lsp1, Lst1, Lt1, Ltb, Ltbp4, Ltbr, Ltf, Ltn1, LTO1, Luc7l, Lurap1l, Luzp1, Ly6d (PMID 17562736)
- Ly6h, Ly6i, Ly86, Ly96, Lyl1, Lypd2, Lypla1, Lypla2, Lyplal1, Lysmd1, Lysmd2, Lysmd4, Lyve1, Lyz2, Lyzl4, Lyzl6, Lzic, Lztfl1, M1ap, Macir, Maco1, Macrod1, Macroh2a2, Mad2l1bp, Mad2l2, Madcam1, Maea, Maf1, Maff, Mafk, Maged1, Maged2, Magi3, Magix, Magoh, Magt1, Mal2, Mamdc2, Maml1, Man1a, Man2a1, Man2a2, Man2b1, Man2b2, Man2c1, Manbal, Manf, Maoa, Maob, Map1a, Map1lc3a, Map1s, Map2k2, Map2k3, Map2k4, Map2k6, Map3k1, Map3k10, Map3k13, Map3k3, Map3k4, Map3k6, Map3k7, Map3k8, Map4, Map4k4, Map7d1, Mapk14, Mapk6, Mapk7, Mapk8ip2, Mapk8ip3, Mapkap1, Mapkapk2, Mapkapk3, Mapkapk5, Mapre1, Mapre2, Mapre3, Mapt, Marchf1, Marchf6, Marchf7, Marchf8, Marcks, Marco, Mark1, Mark2, Mark4, Mars2, Marveld3, Mas1, Masp1, Mast2, Mast4, Mat2a, Matn2, Max, Maz, Mbd1, Pcm1, Mbd2, Mbd3, Mbip, Mbl1, Mbl2, Mbnl2, Mboat7, Mbtd1, Mc1r, Mc2r, Mc3r, Mcam, Mccc2, Mcee, Mcf2l, Mcfd2, Mchr1, Mcl1, Mcm10, Mcm2, Mcm3, Mcm5, Mcm6, Mcm7, Mcm9, Mcpt4, Mcrs1, Mcts1, Mcts2, Mcu, Mdfic, Mdga1, Mdh1, Saxo6, Mdm2, Me2, Me3, Mecp2, Mecr, Med10, Med14, Med15, Med18, Med19, Med22, Med23, Med26, Med27, Med29, Med31 (PMID 17562736)
- Med4, Med6, Med9, Mef2d, Mefv, Meg3, Megf8, Mela, Mepe, Mesd, Mesp2, Mest, Metap1, Metap2, Mettl1, Mettl15, Mettl16, Mettl17, Mettl21a, Mettl27, Mettl5, Mettl6, Mettl8, Mex3b, Mfap1a, Mff, Mfge8, Mfhas1, Mfn2, Mfng, Mfsd1, Slc68a1, Mfsd2a, Slc61a1, Mfsd8, Mga, Mgat4b, Mgat5, Mgll, Mgst1, Mgst3, Mical1, Mical2, Mical3, Micall1, Micall2, Micu2, Mid1ip1, Midn, Mier2, Miox, Mip, Mir16-2, Mitf, Mix23, Mkks, Mknk1, Mkrn2, Mlec, Mlf2, Mlh1, Mlh3, Mlkl, Mllt11, Mllt3, Mllt6, Mlst8, Mlxip, Mlxipl, Mlycd, Mmaa, Mmachc, Mmd, Mmgt1, Mmp10, Mmp12, Mmp13, Mmp14, Mmp15, Mmp19, Mmp2, Mmp23, Mmp28, Mmp3, Mmp7, Mmp8, Mmp9, Mmut, Mnd1, Mns1, Mob3a, Mob4, Mobp, Mocos, Mocs1, Mocs2, Mocs3, Mog, Mogat1, Mogat2, Mogs, Mon2, Morc2a, Morc3, Morf4l2, Morn1, Morn3, Mospd1, Mospd3, Moxd2, Mpc2, Mpdu1, Mpdz, Mpeg1, Pfn2, Mpg, Mphosph10, Mpnd, Mpp1, Mpped1, Mprip, Mpst, Mpv17l, Mpzl1, Mpzl2, Mrap, Mras, Mrc1, Mre11a, Mrgpre, Mrm2, Mrpl1, Mrpl11, Mrpl12, Mrpl13, Mrpl14, Mrpl15, Mrpl18, Mrpl20, Mrpl22, Mrpl23, Mrpl24, Mrpl27, Mrpl3, Mrpl30, Mrpl34, Mrpl35, Mrpl36, Mrpl39, Mrpl40, Mrpl42 (PMID 17562736)
- Mrpl43, Mrpl45, Mrpl46, Mrpl49, Mrpl50, Mrpl53, Mrpl55, Mrps10, Mrps12, Mrps14, Mrps15, Mrps16, Mrps2, Mrps21, Mrps22, Mrps25, Mrps27, Mrps31, Mrps35, Kdg4, Mrps7, Mrtfa, Mrtfb, Ms4a4d, Ms4a6b, Ms4a6c, Ms4a6d, Ms4a7, Msgn1, Msh5, Msi1, Msl3, Msmo1, Msr1, Msra, Msrb1, Msrb2, Mst1r, Mt1, Mta1, Mta2, Mtarc1, Mtarc2, Mtbp, Mtch2, Mtcp1, Mterf2, Mtfmt, Mtg1, Mthfd1, Mthfd1l, Mthfd2, Mthfd2l, Mthfs, Mtif2, Mtmr1, Mtmr10, Mtmr12, Mtmr3, Mtmr4, Mtmr9, Mtnr1a, Mto1, Mtpn, Mtrex, Mtrf1, Mtrf1l, Mtss1, Mtus1, Mtx3, Muc1, Muc17, Muc5ac, Mul1, Mustn1, Mvb12a, Mvb12b, Mvd, Mvk, Mvp, Mx2, Mxd1, Myadm, Mybbp1a, Mybl2, Myef2, Myf6, Myh10, Myh14, Myh9, Myl4, Myl6, Myl7, Myl9, Myo10, Myo18a, Myo18b, Myo1b, Myo1e, Nmi, Myo1g, Myo5a, Myo9b, Myoc, Myof, Myom1, Mypn, Mzt2, N4bp2l1, Hemk2, Naa10, Naa16, Naa20, Naa35, Naa38, Naa50, Naa60, Nab1, Nab2, Nabp1, Nabp2, Nadk, Nadsyn1, Nagk, Nagpa, Naip2, Nalcn, Nap1l1, Nap1l4, Nap1l5, Napa, Napb, Naprt, Narf, Nars1, Nasp, Nat1, Nat2, Slc38a1, Nat8, Nat8f1, Nat8f2, Nat8f5, Nat9, Nav1, Nav2, Naxd, Nbn, Nbr1, Ncald, Ncapd2, Ncapg2 (PMID 17562736)
- Ncaph2, Ncbp2, Nceh1, Ncf4, Nck2, Nckap1l, Nucleolin, Ncln, Ncoa5, Ncoa6, Ncoa7, Ncor1, Ncor2, Ndc1, Nde1, Ndel1, Ndfip1, Ndfip2, Ndrg1, Ndrg2, Ndrg3, Ndufa10, Ndufa13, Ndufa5, Ndufa6, Ndufa8, Ndufa9, Ndufab1, Ndufaf1, Ndufb10, Ndufb11, Ndufb2, Ndufb3, Ndufb4, Ndufb5, Ndufb7, Ndufb8, Ndufc2, Ndufs1, Ndufs2, Ndufs3, Ndufs7, Ndufs8, Neb, Necab2, Necap2, Nectin3, Nedd4l, Nek4, Nek6, Nek7, Nek8, Nek9, Nelfb, Nemf, Neo1, Nes, Neu2, Neurl1a, Neurog3, Nf2, Nfat5, Nfatc1, Nfe2l2, Nfib, Nfic, Nfil3, Nfkb1, Nfkb2, Nfkbia, Nfkbib, Nfkbie, Nfkbil1, Nfkbiz, Nfs1, Nfu1, Nfxl1, Nfyb, Ngdn, Ngef, Ngf, Ngfr, Ngly1, Ngrn, Nherf1, Nhlrc2, Nhsl1, Nhsl3, Niban2, Nicn1, Nid1, Nif3l1, Nifk, Nin, Ninj2, Nip7, Nipa2, Nipal1, Nipsnap1, Nit1, Nit2, Nkd1, Nkg7, Nktr, Nle1, Nlk, Nln, Nlrp2, Nlrp3, Nlrp6, Nmb, Nme1, Nme2, Nme3, Nme4, Nme6, Nme7, Nmnat1, Nmnat3, Nmt2, Nnmt, Nob1, Noc2l, Noc3l, Noc4l, Noct, Nodal, Nog, Nop2, Nol11, Nol12, Nop58, Nol6, Nol7, Nhp2, Nolc1, Nomo1, Nop14, Nop53, Nop56, Nopchap1, Nos3, Nosip, Notch3, Notch4, Notum, Npc1, Npc2, Npdc1, Npff (PMID 17562736)
- Nphp1, Npm1, Npm3, Npr2, Npr3, Nprl2, Npy4r, Nqo1, Nqo2, Nr0b2, Nr1d1, Nr1h2, Nr1h4, Nr1i2, Nr2f1, Nr2f2, Nr4a1, Nr5a2, Nras, Nrbp1, Nrbp2, Nrep, Nrg1, Nrg4, Nrgn, Nrip1, Nrros, Nrsn1, Nrxn1, Nsd1, Nsd2, Nsdhl, Nsfl1c, Nsmaf, Nsmf, Nsun5, Nt5c, Nt5c2, Nt5c3, Nt5dc3, Ntan1, Nthl1, Ntmt1, Nts, Nuak2, Nubp1, Nubpl, Nucb2, Nudc, Nudcd1, Nudcd2, Nudt1, Nudt12, Nudt13, Nudt16l1, Nudt18, Nudt2, Nudt21, Nudt22, Nudt3, Nudt7, Nudt8, Nufip1, Numbl, Nup107, Nup133, Nup153, Nup205, Nup214, Nup35, Nup37, Nup43, Nup50, Nup62, Nup85, Nup88, Nup93, Nup98, Nupr1, Nus1, Nutf2, Nxf7, Nxph3, Nxph4, Nxt1, Nxt2, Oaf, Oas1b, Oas1f, Oas2, Oasl2, Oat, Oaz1, Oaz2, Oaz3, Oc90, Ociad2, Odad3, Odc1, Odf2, Odf4, Oga, Ogfod1, Ogfr, Ogg1, Ogt, Ola1, Olfm3, Olig1, Olr1, Omd, Onecut1, Oog1, Opa1, Ophn1, Opn3, Oprl1, Or10h1b, Or13a18, Or13c7c, Or14j9, Or1m1, Or1p1, Or2c1, Or2v1, Or2z2, Or52z1, Or55b4, Or5d18, Or5g26, Or8d1, Orai1, Orc3, Orm1, Orm3, Ormdl1, Ormdl2, Osbpl10, Osbpl2, Osbpl3, Osbpl8, Osbpl9, Oscar, Osgep, Osgin1, Osgin2, Osm, Osmr, Osr1, Otc (PMID 17562736)
- Otof, Otop2, Otub1, Otud3, Otud4, Otud5, Otud7b, Ovca2, Ovgp1, Oxa1l, Oxnad1, Oxr1, Oxsm, Oca2, P2rx3, P2rx4, P2rx5, P2ry1, P2ry4, P2ry6, P3h1, P3h3, P4ha1, P4ha2, P4hb, Pabpc1, Pabpn1, Pacs2, Pacsin2, Pacsin3, Pafah1b2, Pafah1b3, Pafah2, Pah, Paics, Paip2, Pak2, Pak4, Pak6, Pakap, Palld, Palmd, Pank1, Panx1, Paox, Pappa2, Papss1, Papss2, Paqr3, Paqr7, Park7, Parp16, Parp3, Parp9, Parva, Patl1, Pawr, Paxip1, Pbld1, Pbx1, Pbx2, Pbx3, Pbxip1, Pcbd1, Pcbd2, Pcbp1, Pcbp2, Pcbp4, Pcca, Pcdh17, Pcdha11, Pcdha9, Pcdhb2, Pcdhb22, Pcdhga5, Pcdhgc5, Pcf11, Pcgf1, Pcgf3, Pcgf5, Pck1, Pck2, Pcmt1, Pcmtd1, Pcmtd2, Pcp2, Pcp4l1, Pcsk2, Pcsk6, Pctp, Pcx, Pcyox1, Pcyt2, Pdcd10, Pdcd2, Pdcd2l, Pdcd4, Pdcd5, Pde12, Pde1a, Pde1b, Pde1c, Pde3b, Pde4a, Pde4b, Pde6g, Pde7a, Pde8a, Pde9a, Pdgfa, Pdgfra, Pdgfrb, Pdgfrl, Pdhb, Pdhx, Pdia3, Pdia4, Pdia5, Pdia6, Pdk1, Pdk3, Pdk4, Pdlim1, Pdlim4, Pdlim5, Pdlim7, Pdp1, Pds5b, Pdxk, Pdxp, Pdzd7, Pdzk1, Pdzk1ip1, Pebp1, Pecam1, Pecr, Peds1, Pef1, Peli1, Peli2, Pelo, Pelp1, Pemt, Pepd, Per1, Per2, Pes1, Pex1, Pex11a, Pex11b (PMID 17562736)
- Pex12, Pex13, Pex16, Pex2, Pex26, Pex5, Pex6, Pex7, Pf4, Pfdn2, Pfdn4, Pfkfb1, Pfkfb2, Pfkfb3, Pfkfb4, Pfkm, Pfkp, Pfn1, Pfn4, Pfpl, Pgam1, Pgap2, Pgap3, Pgbd5, Pgd, Pgghg, Pgk1, Pglyrp2, Pgm1, Pgm3, Pgp, Pgpep1, Pgrmc1, Pgrmc2, Pgs1, Phactr1, Phactr2, Phb1, Phc2, Pheta1, Phf1, Phf10, Phf11, Phf13, Phf20l1, Phf21a, Phf23, Phf5a, Phf7, Phgdh, Phkb, Phkg2, Phlda1, Phlda2, Phlda3, Phldb1, Phldb2, Phlpp2, Phospho1, Phrf1, Phtf1, Phyh, Phyhd1, Pi4k2a, Pi4k2b, Pi4ka, Pias3, Picalm, Pid1, Pif1, Piga, Pigf, Pigk, Pigm, Pigp, Pigr, Pigyl, Pik3ap1, Pik3c2a, Pik3c2b, Pik3c2g, Pilra, Pim1, Pim2, Pim3, Pin1, Pin4, Pink1, Pip, Pip5k1a, Pip5k1c, Pipox, Pir, Pisd, Pitpna, Pitpnm1, Pitrm1, Pja1, Pja2, Pkd1, Pkig, Pklr, Pkm, Pkmyt1, Pkn2, Pknox2, Pkp2, Pkp4, Pla1a, Pla2g12a, Pla2g4b, Pla2g7, Plaa, Plaat1, Plaat5, Plac8, Plagl1, Plat, Plaur, Plcd1, Plcd3, Plce1, Plcg1, Plcg2, Plcl1, Plcxd2, Pld3, Pld6, Plek, Plekha1, Plekha5, Plekha6, Plekha8, Plekhf1, Plekhg1, Plekhg5, Plekhg6, Plekhh1, Plekhh3, Plekho2, Plin2, Plin4, Plk1, Plk2, Plk3, Pllp, Plod1, Plod2, Plod3, Plpp1, Plpp3 (PMID 17562736)
- Plpp5, Plpp7, Plrg1, Plscr1, Plscr2, Plscr3, Plscr4, Plvap, Plxna1, Plxna2, Plxnb1, Pm20d1, Pmaip1, Pmm1, Pmm2, Pmp22, Pxmp2, Pmpcb, Pms2, Pmvk, Pnkd, Pnmt, Pnn, Pnpla2, Pnpla8, Pnpt1, Pnrc1, Poc1b, Podxl, Pofut3, Poglut3, Pold1, Pold2, Pold3, Pold4, Poldip3, Pole3, Pole4, Polg, Poli, Polm, Polr1a, Polr1c, Polr1d, Polr1g, Polr1h, Polr2b, Polr2c, Polr2g, Polr2h, Polr2i, Polr3d, Polr3e, Polr3gl, Polr3k, Pomgnt1, Pomgnt2, Pomt1, Pon1, Pon3, Pop5, Pop7, Pou3f1, Pou4f1, Ppa1, Ppa2, Ppan, Ppara, Pparg, Ppargc1a, Ppargc1b, Ppat, Ppbp, Ppcs, Ppfia3, Ppfibp1, Pphln1, Ppia, Ppic, Ppid, Ppih, Ppil1, Ppil3, Ppl, Ppm1a, Ppm1b, Ppm1d, Ppm1g, Ppm1k, Ppm1m, Ppme1, Ppox, Ppp1ca, Ppp1r10, Ppp1r11, Ppp1r12c, Ppp1r13b, Ppp1r14a, Ppp1r14b, Ppp1r15a, Ppp1r1b, Ppp1r21, Ppp1r3a, Ppp1r3b, Ppp1r3d, Ppp1r3g, Ppp1r9a, Ppp2ca, Ppp2cb, Ppp2r1a, Ppp2r2a, Ppp2r2d, Ppp2r5a, Ppp2r5b, Ppp2r5c, Ppp3ca, Ppp4r1, Ppp4r4, Pprc1, Praf2, Prcp, Prdm16, Prdm4, Prdx1, Prdx2, Prdx3, Prdx6, Preb, Prelid2, Prelid3b, Prg2, Prickle1, Prickle3, Prkaa2, Prkag1, Prkag2, Prkar1a, Prkar1b, Prkar2b, Prkcb, Prkcd, Prkch, Prkcsh, Prkd3, Prkra, Prkrip1, Prkx, Prl7c1, Prlr, Prmt1, Prmt2 (PMID 17562736)
- Prmt3, Prmt6, Prmt7, Procr, Prodh, Prodh2, Prp2, Prpf19, Prpf3, Prpf38b, Prpf39, Prpf4b, Prps1, Prps1l1, Prpsap1, Prpsap2, Prr13, Prr16, Prrc2a, Prrc2c, Prrg4, Prrt1, Prss22, Prss27, Prtn3, Prune1, Psap, Psat1, Psd, Psd3, Psen1, Psen2, Psg29, Psma1, Psma2, Psma4, Psma5, Psmb10, Psmb4, Psmb9, Psmc3ip, Psmc4, Psmd11, Psmd14, Psmd3, Psmd4, Psmd8, Psmd9, Psme1, Psme2, Psme3, Psmg1, Psmg2, Psmg3, Psph, Pspn, Pstk, Ptafr, Ptar1, Ptbp1, Ptbp2, Ptbp3, Ptcd2, Ptch2, Pter, Ptgdr2, Ptgfrn, Ptgir, Ptgis, Ptgr2, Ptgr3, Ptma, Ptp4a1, Ptpmt1, Ptpn1, Ptpn11, Ptpn12, Ptpn18, Ptpn2, Ptpn21, Ptpn22, Ptpn23, Ptprc, Ptprcap, Ptprd, Ptpre, Ptprf, Ptprg, Ptprj, Ptpro, Ptprt, Ptrh2, Pts, Pttg1, Puf60, Purb, Pus10, Pus3, Pus7, Pwp2, Pxk, Pxmp4, Pxn, Pycard, Tns1, Pycr2, Pycr3, Pygl, Pygo2, Pyroxd1, Pzp2, Qars1, Qpctl, Qprt, Qrich1, Qrsl1, Qsox1, Qtrt1, Rab10, Rab11a, Rab11b, Rab11fip3, Rab11fip4, Rab1a, Rab20, Rab21, Rab2b, Rab30, Rab31, Rab32, Rab34, Rab35, Rab36, Rab38, Rab3gap2, Rab3ip, Rab4a, Rab5a, Rab7, Rab9b, Rabac1, Rabep2, Rabgef1, Rabggtb, Rac2, Rac3, Rack1, Rad1, Rad17, Rad18, Rad21 (PMID 17562736)
